iCHOv1_DG44: Biotin metabolism
Organism: Cricetulus griseus
12 reactions and 2 genes.
The model file names no subsystems; reactions are grouped by the subsystem or pathway that their identifiers have in BiGG, VMH, KEGG or MetaCyc, so a group may be only a fragment of its pathway.

1. Biotinidase (biotin), nuclear (BTND1n), EC 3.5.1.12
   Biocyt c + H2O => Biotin + L-Lysine  (nucleus)
   Genes: Btd

2. Biotinidase (biotin), extracellular (BTNDe), EC 3.5.1.12
   Biocyt c + H2O => Biotin + L-Lysine  (extracellular space)
   Genes: Btd

3. Biotin acetyl CoA carboxylase ligase (BACCL), EC 6.3.4.10, 6.2.1.11, 6.3.4.15, 6.3.4.11, 6.3.4.9
   ATP + Biotin + H+ => Biotinyl 5 AMP + Diphosphate  (cytosol)
   Genes: Hlcs

4. Holocarboxylase synthestase (biotin protein ligase) (BTNPL)
   Apocarboxylase (Lys residue) + Biotinyl 5 AMP => AMP + Holocarboxylase (biotin covalent bound to Lys residue of apoC) + H+  (cytosol)
   Genes: Hlcs

5. Proteolysis of apoC-Lys-btn (APOC_LYS_BTNP)
   Holocarboxylase (biotin covalent bound to Lys residue of apoC) + H2O => Apocarboxlase (no lys residue) + Biocyt c  (cytosol)

6. Apocarboxylase formation (APOCF)
   Apocarboxlase (no lys residue) + L-Lysine => Apocarboxylase (Lys residue) + H2O + H+  (cytosol)

7. Biotinidase (biotin) (BTND1), EC 3.5.1.12
   Biocyt c + H2O => Biotin + L-Lysine  (cytosol)
   Genes: Btd

8. Biotin-[acetyl-CoA-carboxylase] ligase, mitochondrial (BACCLm), EC 6.3.4.10, 6.2.1.11, 6.3.4.15, 6.3.4.11, 6.3.4.9
   ATP + Biotin + H+ => Biotinyl 5 AMP + Diphosphate  (mitochondria)
   Genes: Hlcs

9. Holocarboxylase synthestase (biotin protein ligase), mitochondrial (BTNPLm)
   Apocarboxylase (Lys residue) + Biotinyl 5 AMP => AMP + Holocarboxylase (biotin covalent bound to Lys residue of apoC) + H+  (mitochondria)
   Genes: Hlcs

10. Proteolysis of apoC-Lys-btn, mitochondrial (APOC_LYS_BTNPm)
   Holocarboxylase (biotin covalent bound to Lys residue of apoC) + H2O => Apocarboxlase (no lys residue) + Biocyt c  (mitochondria)

11. Apocarboxylase formation, mitochondrial (APOCFm)
   Apocarboxlase (no lys residue) + L-Lysine => Apocarboxylase (Lys residue) + H2O + H+  (mitochondria)

12. Biotinidase (biotin), mitochondrial (BTNDm), EC 3.5.1.12
   Biocyt c + H2O => Biotin + L-Lysine  (mitochondria)
   Genes: Btd

Genes: Hlcs, Btd